MNXR193856: reaction in the MetaNetX namespace

Reaction: (3-amino-4-hydroxyphenyl)arsonate (MNXM1132880) + 3 NADP(+) (MNXM5) + 2 H2O (WATER) = 2 H(+) (MNXM1) + 3 NADPH (MNXM738702) + roxarsone (MNXM81132)
Mass and charge balanced.
Compounds:
- (3-amino-4-hydroxyphenyl)arsonate (MNXM1132880; metacycM:CPD-24374), C6H7AsNO4, charge -1, SMILES NC1=C(O)C=CC([As](=O)([O-])O)=C1
- NADP(+) (MNXM5; chebi:58349), C21H25N7O17P3, charge -3, SMILES NC(=O)C1=CC=C[N+]([C@@H]2O[C@H](COP(=O)([O-])OP(=O)([O-])OC[C@H]3O[C@@H](N4C=NC5=C4N=CN=C5N)[C@H](OP(=O)([O-])[O-])[C@@H]3O)[C@@H](O)[C@H]2O)=C1
- H2O (WATER; mnx:WATER), H2O, charge 0, SMILES [H]O[H]
- H(+) (MNXM1; mnx:PROTON), H, charge 1, SMILES [H+]
- NADPH (MNXM738702; chebi:57783), C21H26N7O17P3, charge -4, SMILES NC(=O)C1=CN([C@@H]2O[C@H](COP(=O)([O-])OP(=O)([O-])OC[C@H]3O[C@@H](N4C=NC5=C4N=CN=C5N)[C@H](OP(=O)([O-])[O-])[C@@H]3O)[C@@H](O)[C@H]2O)C=CC1
- roxarsone (MNXM81132; chebi:35817), C6H6AsNO6, charge 0, SMILES O=[N+]([O-])C1=C(O)C=CC([As](=O)(O)O)=C1
EC numbers: 1.7.1.M3

The same reaction in each source database:
- MetaCyc RXN-22367: (3-amino-4-hydroxyphenyl)arsonate + 3 NADP+ + 2 H2O <= roxarsone (V) + 3 NADPH + 4 H+
